Organism: Homo sapiens

Regulation collected from pathway and interaction resources:
- Binding partners, no direction known: TGFBRAP1 [HINT, IntAct; PMID 25266290, 26496610, 33961781, 35271311]; VPS11 [HINT, HPRD, IntAct, Lit-BM-17; PMID 11382755, 23901104, 26496610, 33961781, 35271311, 26463206]; VPS18 [HINT, HPRD, IntAct, Lit-BM-17; PMID 11382755, 23901104, 25783203, 26496610, 26463206]; VPS33A [HINT, HPRD, IntAct, Lit-BM-17; PMID 20190753, 23901104, 25783203, 26496610, 29778605, 33422265, 33961781, 35271311, 11382755, 26463206]

Intercellular roles and location: intracellular

Target: VPS16
Identifier: Q9H269
Protein name: Vacuolar protein sorting-associated protein 16 homolog